Pathway: N-acetylneuraminate degradation
Organism: Canis lupus familiaris (Dog) (Canis familiaris)

Class: Amino-sugar metabolism

Member: N-acylglucosamine 2-epimerase, gene RENBP, UniProt O18921, EC 5.1.3.8
  an N-acyl-D-glucosamine <=> an N-acyl-D-mannosamine [RHEA:19033]
  Evidence for the pathway: by similarity
